Organism: Homo sapiens
Assembly: Heteropentamer

Components:
1. GABRD (Gamma-aminobutyric acid receptor subunit delta, UniProt O14764), 1 copy
2. GABRB2 (Gamma-aminobutyric acid receptor subunit beta-2, UniProt P47870), 2 copies
3. GABRA4 (Gamma-aminobutyric acid receptor subunit alpha-4, UniProt P48169), 2 copies

Ligands: Gamma-aminobutyric acid (CHEBI:16865); Benzodiazepines (CHEBI:22720)
Disease: Juvenile myoclonic epilepsy [MONDO:0009696]: Juvenile myoclonic epilepsy is the most common hereditary idiopathic generalized epilepsy syndrome and is characterized by myoclonic jerks of the upper limbs on awakening, generalized tonic-clonic seizures manifesting during adolescence and triggered by sleep deprivation, alcohol intake, and cognitive activities, and typical absence seizures (30% of cases).; Generalized epilepsy with febrile seizures-plus (GEFS+) [MONDO:0018214]: a familial epilepsy syndrome in which family members display a seizure disorder from the GEFS+ spectrum which ranges from simple febrile seizures to the more severe phenotype of myoclonic-astatic epilepsy or Dravet syndrome.
Rhea reactions: RHEA:29823
Evidence: biological system reconstruction evidence based on paralogy evidence used in manual assertion (ECO:0005546)
References: PMID 34417930, PMID 18790874

Complex: GABA-A receptor, alpha4-beta2-delta
Complex Portal accession: CPX-2953
Also called: GABA-A (a4-b2-d) receptor; Gamma-aminobutyric acid (GABA-A) receptor; GABRA4-GABRB2-GABRD receptor; GABA-A receptor alpha4-beta2-delta

Ligand-gated chloride channel which acts as the main driver of fast inhibitory neurotransmission in the nervous system. GABA (CHEBI:16865), the major inhibitory neurotransmitter in the vertebrate brain, mediates neuronal inhibition by binding to the GABA/benzodiazepine receptor and opening a chloride ion-selective pore. GABA-A receptors assemble in specific combinations of receptor subunits from a pool of nineteen in a cell-type specific manner, giving rise to receptors with distinct distributions and functions in both physiological and disease states. Their many allosteric sites, which bind compounds with anticonvulsant, anti-anxiety, analgesic, sedative and anaesthetic properties make GABA-A receptors attractive drug targets.

Properties: Receptor components comprise an extracellular domain (ECD) rich in beta-sheets, a transmembrane domain (TMD) consisting of four alpha helices, and two intracellular, unstructured loops; a short M1-2 and a longer M3-4 loop, connecting the alpha-helices. The ECDs harbor the sites for the natural agonist GABA and drugs, such as benzodiazepines, while the TMD hosts the binding site for allosteric modulators such as endogenous neurosteroids.

Gene Ontology: GABA-A receptor activity (GO:0004890); chloride channel activity (GO:0005254); benzodiazepine receptor activity (GO:0008503); synaptic transmission, GABAergic (GO:0051932); GABA-A receptor complex (GO:1902711); gamma-aminobutyric acid signaling pathway (GO:0007214)